KLHL17
Type: protein
Organism: Homo sapiens
Identifier: Q6TDP4
Protein name: Kelch-like protein 17

Targets:
1. KLHL17 up-regulates the activity of Cullin 3-RBX1-Skp1 (complex) by binding. PMID 17062563
2. KLHL17 destabilizes GRIK2 by binding. PMID 17062563